# 2-methyl-branched-chain-acyl-CoA:electron-transfer flavoprotein 2-oxidoreductase
KEGG reaction R03169

## Equation
2-Methylbutanoyl-CoA + Electron-transferring flavoprotein <=> 2-Methylbut-2-enoyl-CoA + Reduced electron-transferring flavoprotein + H+

## Compounds
  H+ (C00080, H)
  2-Methylbutanoyl-CoA (C01033, C26H44N7O17P3S)
  2-Methylbut-2-enoyl-CoA (C03345, C26H42N7O17P3S)
  Electron-transferring flavoprotein (C04253)
  Reduced electron-transferring flavoprotein (C04570)

## Substrate-product pairs
  2-Methylbutanoyl-CoA / 2-Methylbut-2-enoyl-CoA (RC00068)

## Enzymes
  1.3.99.13 Transferred to (EC 1.3.8.5)

## Cross-references
  RHEA: 43783
